Organism: Mus musculus
Source: MitoCarta3.0 (Rath et al. 2021, PMID:33174596)

Members (9):
- Letm1 (leucine zipper-EF-hand containing transmembrane protein 1): (inner membrane)
- Mcu: (inner membrane)
- Mcub: (inner membrane)
- Micu1: (inner membrane)
- Micu2: (inner membrane)
- Micu3: (inner membrane)
- Slc25a3 (solute carrier family 25 (mitochondrial carrier, phosphate carrier), member 3): (inner membrane)
- Slc8b1: (inner membrane)
- Smdt1 (single-pass membrane protein with aspartate rich tail 1): (inner membrane)

Mitochondrial pathway: Calcium cycle
Parent terms: is a Calcium homeostasis
